Notch2: innate immunity interactions
Curated in InnateDB. Organism: Mus musculus.

- CREB1 interacts with Notch2 (physical association). anti tag coimmunoprecipitation, kidney cell line, PMID 18724371
- Gzmb interacts with Notch2 (transcriptional regulation; Gzmb dna). chromatin immunoprecipitation assays, T cell, cytotoxic T-lymphocyte cell line, PMID 18724371; electrophoretic mobility supershift assay, T cell, cytotoxic T-lymphocyte cell line, PMID 18724371